MNXR183075: GDP-mannose:glycolipid 1,2-alpha-D-mannosyltransferase

Reaction: alpha-D-Man-(1->3)-[alpha-D-Man-(1->6)]-beta-D-Man-(1->4)-beta-D-GlcNAc-(1->4)-2-alpha-D-GlcNAc(PP-Dol) + GDP-alpha-D-mannose = GDP + (GlcNAc)2(Man)4(PP-Dol)1
Not balanced or not checked.
Compounds:
- alpha-D-Man-(1->3)-[alpha-D-Man-(1->6)]-beta-D-Man-(1->4)-beta-D-GlcNAc-(1->4)-2-alpha-D-GlcNAc(PP-Dol) (MNXM1068; chebi:53742), C59H102N2O32P2, charge 0, SMILES CC(=O)N[C@H]1[C@H](O[C@H]2[C@H](O)[C@@H](NC(C)=O)[C@@H](OP(=O)(O)OP(=O)(O)OCCC(C)CC/C=C(\C)CC/C=C(\C)CC/C=C(\C)CCC=C(C)C)O[C@@H]2CO)O[C@H](CO)[C@@H](O[C@@H]2O[C@H](CO[C@H]3O[C@H](CO)[C@@H](O)[C@H](O)[C@@H]3O)[C@@H](O)[C@H](O[C@H]3O[C@H](CO)[C@@H](O)[C@H](O)[C@@H]3O)[C@@H]2O)[C@@H]1O
- GDP-alpha-D-mannose (MNXM1104188; chebi:57527), C16H23N5O16P2, charge -2, SMILES NC1=NC2=C(N=CN2[C@@H]2O[C@H](COP(=O)([O-])OP(=O)([O-])O[C@H]3O[C@H](CO)[C@@H](O)[C@H](O)[C@@H]3O)[C@@H](O)[C@H]2O)C(=O)N1
- GDP (MNXM1103285; chebi:58189), C10H12N5O11P2, charge -3, SMILES NC1=NC2=C(N=CN2[C@@H]2O[C@H](COP(=O)([O-])OP(=O)([O-])[O-])[C@@H](O)[C@H]2O)C(=O)N1
- (GlcNAc)2(Man)4(PP-Dol)1 (MNXM174083; seedM:cpd21670)

The same reaction in each source database:
- ModelSEED rxn39611 (GDP-mannose:glycolipid 1,2-alpha-D-mannosyltransferase): GDP-mannose + (GlcNAc)2(Man)3(PP-Dol)1 = GDP + (GlcNAc)2(Man)4(PP-Dol)1
